Vardenafil (USAN/INN)
KEGG drug D08668
Also called: Levitra (TN)

Properties
- Formula: C23H32N6O4S
- Exact mass: 488.2206
- Mol weight: 488.61

Efficacy
- Vasodilator, Impotence therapy, Phosphodiesterase V inhibitor

Targets
- PDE5

Pathways of the targets
- cGMP-PKG signaling pathway (hsa04022)

Metabolism
- Enzyme: CYP3A4

Class
- Cardiovascular agent
- DG01509  Phosphodiesterase V inhibitor
- Metabolizing enzyme substrate
- DG01633  CYP3A/CYP3A4 substrate
- DG02913  CYP3A4 substrate

Classification
- Anatomical Therapeutic Chemical (ATC) classification > G GENITO URINARY SYSTEM AND SEX HORMONES > G04 UROLOGICALS > G04B UROLOGICALS > G04BE Drugs used in erectile dysfunction > G04BE09 Vardenafil
- Drug groups > Cardiovascular agent > DG01509  Phosphodiesterase V inhibitor > DG00487  Vardenafil
- Drug groups > Metabolizing enzyme substrate > DG01633  CYP3A/CYP3A4 substrate > DG02913  CYP3A4 substrate > DG00487  Vardenafil
- Target-based classification of drugs > Enzymes > Hydrolases (EC3) > Phosphodiesterases > PDE5
- Drug metabolizing enzymes and transporters [br08309.html] > Drug metabolizing enzymes

Comment
- ATC code: G04BE09
- Chemical structure group: DG00487
- Product (DG00487): D03260<JP/US>

Cross-references
- CAS: 224785-90-4
- PubChem: 96025351
- ChEBI: 46295
- PDB-CCD: VDN[PDBj]
- LigandBox: D08668
- J-GLOBAL: J1.662.658I
